SGPP1, sphingosine-1-phosphate phosphatase 1 (Homo sapiens)
===========================================================

Lipid-related gene in the LIPID MAPS Proteome Database (LMP006180). Gene ID 81537. UniProt Q9BX95.

Synonyms: SPPase1
Map Location: 14q23.2
EC Number: 3.1.3.-
Summary: Sphingosine-1-phosphate (S1P) is a bioactive sphingolipid metabolite that regulates diverse biologic processes. SGPP1 catalyzes the degradation of S1P via salvage and recycling of sphingosine into long-chain ceramides (Mandala et al., 2000 [PubMed 10859351]; Le Stunff et al., 2007 [PubMed 17895250]).[supplied by OMIM, Jun 2009]
Function: Has enzymatic activity against both sphingosine 1- phosphate (S1P) and dihydro-S1P. Regulates intracellular and extracellular S1P levels.
Similarity: Belongs to the type 2 lipid phosphate phosphatase family.
Subcellular Location: Endoplasmic reticulum membrane ; Multi-pass membrane protein .
Tissue Specificity: Ubiquitous, with the strongest level in placenta and kidney.
KEGG pathways: Sphingolipid metabolism
BioCyc pathways: sphingosine and sphingosine-1-phosphate metabolism
Reactome pathways: Sphingolipid de novo biosynthesis
GO function: sphingosine-1-phosphate phosphatase activity (IEA)
GO process: extrinsic apoptotic signaling pathway (IEA); intrinsic apoptotic signaling pathway (IEA); small molecule metabolic process (TAS); sphinganine-1-phosphate metabolic process (IEA); sphingolipid biosynthetic process (TAS); sphingolipid metabolic process (TAS); sphingosine metabolic process (IEA)
GO component: endoplasmic reticulum membrane (TAS); integral component of membrane (IEA)
Domains: Phosphatidic acid phosphatase type 2/haloperoxidase